CX516
Type: synthetic organic

Targets:
1. GluA1 [GRIA1] (allosteric modulator, positive, non-selective; human)
2. GluA2 [GRIA2] (allosteric modulator, positive, non-selective; human)
3. GluA3 [GRIA3] (allosteric modulator, positive, non-selective; human)
4. GluA4 [GRIA4] (allosteric modulator, positive, non-selective; human)